MPLKIP (Homo sapiens): relations recorded in Comparative Toxicogenomics Database

MPLKIP is affected by 17beta-estradiol [PMID 23019147]; Lactic Acid [PMID 30851411]; aristolochic acid A [PMID 33212167]; atrazine [PMID 22378314]; caffeine [PMID 35688186]; copper(II) sulfate [PMID 19549813]; crocidolite asbestos [PMID 29523930]; disodium selenite [PMID 18175754]; hydrogen peroxide [PMID 20044591]; ivermectin [PMID 32959892]; methcathinone [PMID 22303338]; ozone [PMID 35430440]; sodium arsenite [PMID 29319823]; sunitinib [PMID 31533062]; valproic acid [PMID 29154799].